Organism: Burkholderia orbicola (strain MC0-3)

Sub-pathway: D-glyceraldehyde 3-phosphate and glycerone phosphate from D-glucose
Step 2 of 4: Glucose-6-phosphate isomerase, gene pgi (Bcenmc03_1940), UniProt B1JTU4, EC 5.3.1.9
  alpha-D-glucose 6-phosphate = beta-D-fructose 6-phosphate [RHEA:11816]
  Location: Cytoplasm
  Function: Catalyzes the reversible isomerization of glucose-6-phosphate to fructose-6-phosphate.
  Evidence for the pathway: by sequence model

Sub-pathway: pyruvate from D-glyceraldehyde 3-phosphate
Step 3 of 5: 2,3-bisphosphoglycerate-dependent phosphoglycerate mutase, gene gpmA (Bcenmc03_2868), UniProt B1JZ61, EC 5.4.2.11
  (2R)-2-phosphoglycerate = (2R)-3-phosphoglycerate [RHEA:15901]
  Evidence for the pathway: by sequence model
Step 4 of 5: Enolase, gene eno (Bcenmc03_2125), UniProt B1JUY6, EC 4.2.1.11
  (2R)-2-phosphoglycerate = phosphoenolpyruvate + H2O [RHEA:10164]
  Cofactors: Mg(2+)
  Location: Cytoplasm. Secreted. Cell surface
  Evidence for the pathway: by sequence model

Pathway: glycolysis (carbohydrate degradation) in Burkholderia orbicola (strain MC0-3).
